Automatic matches of the figure's words to Homo sapiens gene names (unchecked): NLRP3, IL1B, IL1R1

Caption: Schematic diagram of the present findings. High levels of estrogen in ovarian ectopic lesions can activate the NLRP3 inflammasome pathway by promoting ERE mediated transcription via ER-α in MCs. Increased expression of NLRP3 and K+ efflux activated the recruitment of inflammasomes, leading to the activation of caspase-1 and ultimately the production and secretion of functional IL-1β, which may trigger the pathogenesis of endometriosis.
Paper: NLRP3 Inflammasome Activation of Mast Cells by Estrogen via the Nuclear-Initiated Signaling Pathway Contributes to the Development of Endometriosis. Xinyue Guo, et al. Front Immunol. 2021;12:749979. PMC8494307, F7
Pathway figure: NLRP3 Inflammasome Activation of Mast Cells by Estrogen via the Nuclear-Initiated Signaling Pathway Contributes to the Development of Endometriosis
